Swimming behavior and regulation of inflammatory response enabled by atm Drer
GO-CAM causal activity model. Organism: Danio rerio.
Gene products: atm

Activities:
1. activity of atm [mutant phenotype: PMID 35203601]
   is causally upstream of or within swimming behavior [mutant phenotype: PMID 35203601]

2. activity of atm [mutant phenotype: PMID 35203601]
   is causally upstream of or within regulation of inflammatory response [mutant phenotype: PMID 35203601]